TAFAZZIN (tafazzin)
Signalling relations curated in SPIKE. Organism: Homo sapiens.

Interacts with: TEAD4 (Y2H) [PMID 16189514]; TEAD3 (Y2H) [PMID 16189514]; CHGB (IP) [PMID 16169070]; ARNT [PMID 12065584]